# CMP-N-acetylneuraminate + Tn antigen <=> CMP + Sialyl-Tn antigen
KEGG reaction R05911

Equation:
CMP-N-acetylneuraminate + Tn antigen <=> CMP + Sialyl-Tn antigen

Pathways:
* Mucin type O-glycan biosynthesis (map00512)
* Metabolic pathways (map01100)

Enzymes:
* 2.4.99.4 Transferred to (EC 2.4.3.3)

Orthologs:
* alpha-N-acetylgalactosaminide alpha-2,6-sialyltransferase (sialyltransferase 7A) (ST6GALNAC1, K03479): human ST6GALNAC1
